Organism: Oceanospirillales/Alteromonadales
Source: RegPrecise 3
Regulator type: Transcription factor
Genomes: Hahella chejuensis KCTC 2396 (1 genes); Marinomonas sp. MWYL1 (2 genes)
Most common sites: AATTGTACTCT-(19)-TACTGTTATGC, AATTGTACTCT-(19)-ATCTGTGTTCT

Regulated gene orthologs, most conserved first:
- gadB (Aromatic-L-amino-acid decarboxylase (EC 4.1.1.28)): 1 of 2 genomes (HCH_00706)
- PF00892 (Permease of the drug/metabolite transporter (DMT) superfamily): 1 of 2 genomes (Mmwyl1_0911)
- PF01810 (Lysine-type exporter protein (LYSE/YGGA)): 1 of 2 genomes (Mmwyl1_0912)

Regulog: Mmwyl1_0910 - Oceanospirillales/Alteromonadales
Biological process: Metabolite transport
Regulator family: GntR/MocR
